MTARC1: pathway-derived functional interactions
Reactome functional interaction network. Organism: Homo sapiens.

MTARC1 is functionally linked, without direction, to [same complex] CYB5B, CYB5R3, MTARC2.